MNXR204858: reaction in the MetaNetX namespace

Reaction: des-isopropyl-dihydro-fluvastatin-tetranor (MNXM1582454) [side 1] = des-isopropyl-dihydro-fluvastatin-tetranor (MNXM1582454) [side 2]
Mass and charge balanced. Transport between compartments.
Compounds:
- des-isopropyl-dihydro-fluvastatin-tetranor (MNXM1582454; vmhM:fvstet), C17H13FNNaO2, charge 0, SMILES O=C([O-])CCC1=C(C2=CC=C(F)C=C2)C2=CC=CC=C2N1.[Na+]

The same reaction in each source database:
- VMH FVSTETitr: des-isopropyl-dihydro-fluvastatin-tetranor [cytosol] => des-isopropyl-dihydro-fluvastatin-tetranor [endoplasmic reticulum]
- VMH FVSTETte: des-isopropyl-dihydro-fluvastatin-tetranor [cytosol] => des-isopropyl-dihydro-fluvastatin-tetranor [extracellular]
- VMH FVSTETtepp: des-isopropyl-dihydro-fluvastatin-tetranor [cytosol] => des-isopropyl-dihydro-fluvastatin-tetranor [periplasm]
- VMH FVSTETtev: des-isopropyl-dihydro-fluvastatin-tetranor [cytosol] => des-isopropyl-dihydro-fluvastatin-tetranor [extracellular]
- VMH FVSTETtex: des-isopropyl-dihydro-fluvastatin-tetranor [extracellular] => des-isopropyl-dihydro-fluvastatin-tetranor [periplasm]
